Automatic matches of the figure's words to Homo sapiens gene names (unchecked): PIR, MTOR, VCAM1, APOB
Automatic matches of the figure's words to Mus musculus gene names (unchecked): Pir, Mtor, Apob

Caption: In early-mid-stage atherosclerotic lesions, insulin resistance is associated with a decrease in eNOS activation and NO production and increase in VCAM-1 expression by arterial ECs. Both of these perturbations may be due to down-regulation of the insulin receptor-Akt1 pathway in ECs. The net effect is endothelial dysfunction and activation, leading to defective vasodilation and increased entry of inflammatory cells into the plaque. Inset, summary scheme of canonical insulin receptor signaling pathway; see text for details.
Paper: Insulin Resistance, Hyperglycemia, and Atherosclerosis. Karin E. Bornfeldt, et al. Cell Metab. ;14(5):575-585. PMC3217209, F1
Pathway figure: Insulin Resistance, Hyperglycemia, and Atherosclerosis
